MNXR171768: reaction in the MetaNetX namespace

Reaction: dTDP (MNXM152) + dGDP (MNXM436) = dTTP (MNXM394) + dGMP (MNXM736654)
Mass and charge balanced.
Compounds:
- dTDP (MNXM152; chebi:58369), C10H13N2O11P2, charge -3, SMILES CC1=CN([C@H]2C[C@H](O)[C@@H](COP(=O)([O-])OP(=O)([O-])[O-])O2)C(=O)NC1=O
- dGDP (MNXM436; chebi:58595), C10H12N5O10P2, charge -3, SMILES NC1=NC2=C(N=CN2[C@H]2C[C@H](O)[C@@H](COP(=O)([O-])OP(=O)([O-])[O-])O2)C(=O)N1
- dTTP (MNXM394; chebi:37568), C10H13N2O14P3, charge -4, SMILES CC1=CN([C@H]2C[C@H](O)[C@@H](COP(=O)([O-])OP(=O)([O-])OP(=O)([O-])[O-])O2)C(=O)NC1=O
- dGMP (MNXM736654; chebi:57673), C10H12N5O7P, charge -2, SMILES NC1=NC2=C(N=CN2[C@H]2C[C@H](O)[C@@H](COP(=O)([O-])[O-])O2)C(=O)N1

The same reaction in each source database:
- Rhea 62152: dTTP + dGMP = dGDP + dTDP
